Plasmodium falciparum enters a cell cycle stage-dependent slow growth program upon extracellular isoleucine removal
The response of Plasmodium falciparum to isoleucine withdrawal is dependent on the stage of progression through the intraerythrocytic cell cycle. Kyle Jarrod McLean, et al. Malar J. 2020;19:147. PMC7140564, F5

Plasmodium falciparum enters a cell cycle stage-dependent slow growth program upon extracellular isoleucine removal. If isoleucine is removed in the early stages of the cell cycle, P. falciparum enters a state of slow growth in which it can complete schizogony and reinvade new erythrocytes. If isoleucine is removed after approximately 30 h post-invasion, the parasite continues schizogony at the normal rate of growth. This refractory point coincides with the onset of S-phase and occurs well after establishment of the New Permeability Pathway (NPP) and the PTEX-dependent growth arrest point
